A novel computational model of the human ventricular action potential and Ca transient (CellML model, repository ModellingWebLab/weblab-fc)

Publication: PMID 19835882

This CellML model is part of a CellML 1.1 model, this segment contains all the model equations describing cellular species. It is imported by smaller CellML models which describe different voltage protocols, and does not run as a standalone model. The units are consistent throughout.
ABSTRACT: We have developed a detailed mathematical model for Ca handling and ionic currents in the human ventricular myocyte. Our aims were to: (1) simulate basic excitation-contraction coupling phenomena; (2) use realistic repolarizing K current densities; (3) reach steady-state. The model relies on the framework of the rabbit myocyte model previously developed by our group, with subsarcolemmal and junctional compartments where ion channels sense higher [Ca] vs. bulk cytosol. Ion channels and transporters have been modeled on the basis of the most recent experimental data from human ventricular myocytes. Rapidly and slowly inactivating components of I(to) have been formulated to differentiate between endocardial and epicardial myocytes. Transmural gradients of Ca handling proteins and Na pump were also simulated. The model has been validated against a wide set of experimental data including action potential duration (APD) adaptation and restitution, frequency-dependent increase in Ca transient peak and [Na](i). Interestingly, Na accumulation at fast heart rate is a major determinant of APD shortening, via outward shifts in Na pump and Na-Ca exchange currents. We investigated the effects of blocking K currents on APD and repolarization reserve: I(Ks) block does not affect the former and slightly reduces the latter; I(K1) blockade modestly increases APD and more strongly reduces repolarization reserve; I(Kr) blockers significantly prolong APD, an effect exacerbated as pacing frequency is decreased, in good agreement with experimental results in human myocytes. We conclude that this model provides a useful framework to explore excitation-contraction coupling mechanisms and repolarization abnormalities at the single myocyte level.
The original paper reference is cited below:
A novel computational model of the human ventricular action potential and Ca transient, Eleonora Grandi, Francesco S. Pasqualini, Donald M. Bers, 2010, Journal of Molecular and Cellular Cardiology, volume 48, 112-121. PubMed ID: 19835882

Component parameters
  values: GNa = 23 mS per uF, pCa_max = 0.5 cm per sec, IbarNCX = 4.5 uA per uF
  epi = 1
  R = 8314
  Frdy = 96485
  Temp = 310
  FoRT = Frdy / (R * Temp)
  Cmem = 1.381e-10
  Qpow = (Temp - 310) / 10
  cellLength = 100
  cellRadius = 10.25
  junctionLength = 0.16
  junctionRadius = 0.015
  distSLcyto = 0.45
  distJuncSL = 0.5
  DcaJuncSL = 1.64e-06
  DcaSLcyto = 1.22e-06
  DnaJuncSL = 1.09e-05
  DnaSLcyto = 1.79e-05
  Vcell = pi * cellRadius^2 * cellLength * 1e-15
  Vmyo = 0.65 * Vcell
  Vsr = 0.035 * Vcell
  Vsl = 0.02 * Vcell
  Vjunc = 0.0539 * 0.01 * Vcell
  SAjunc = 20150 * pi * 2 * junctionLength * junctionRadius
  SAsl = pi * 2 * cellRadius * cellLength
  J_ca_juncsl = 8.2413e-13
  J_ca_slmyo = 3.2743e-12
  J_na_juncsl = 1.8313e-14
  J_na_slmyo = 1.6386e-12
  Fjunc = 0.11
  Fsl = 1 - Fjunc
  Fjunc_CaL = 0.9
  Fsl_CaL = 1 - Fjunc_CaL
  Cli = 15
  Clo = 150
  Ko = 5.4
  Nao = 140
  Cao = 1.8
  Mgi = 1
  ena_junc = 1 / FoRT * ln(Nao / Na_j)
  ena_sl = 1 / FoRT * ln(Nao / Na_sl)
  ek = 1 / FoRT * ln(Ko / K_i)
  eca_junc = 1 / FoRT / 2 * ln(Cao / Ca_j)
  eca_sl = 1 / FoRT / 2 * ln(Cao / Ca_sl)
  ecl = 1 / FoRT * ln(Cli / Clo)
  GNaB = 0.000597
  IbarNaK = 1 * 1.8
  KmNaip = 11
  KmKo = 1.5
  Q10NaK = 1.63
  Q10KmNai = 1.39
  pNaK = 0.01833
  gkp = 2 * 0.001
  GClCa = 0.5 * 0.109625
  GClB = 1 * 0.009
  KdClCa = 0.1
  pNa = 0.5 * 1.5e-08
  pCa = pCa_max * 0.00054
  pK = 0.5 * 2.7e-07
  Q10CaL = 1.8
  KmCai = 0.00359
  KmCao = 1.3
  KmNai = 12.29
  KmNao = 87.5
  ksat = 0.32
  nu = 0.27
  Kdact = 0.00015
  Q10NCX = 1.57
  IbarSLCaP = 0.0673
  KmPCa = 0.0005
  GCaB = 0.0005513
  Q10SLCaP = 2.35
  Q10SRCaP = 2.6
  Vmax_SRCaP = 0.0053114
  Kmf = 0.000246
  Kmr = 1.7
  hillSRCaP = 1.787
  ks = 25
  koCa = 10
  kom = 0.06
  kiCa = 0.5
  kim = 0.005
  ec50SR = 0.45
  Bmax_Naj = 7.561
  Bmax_Nasl = 1.65
  koff_na = 0.001
  kon_na = 0.0001
  Bmax_TnClow = 0.07
  koff_tncl = 0.0196
  kon_tncl = 32.7
  Bmax_TnChigh = 0.14
  koff_tnchca = 3.2e-05
  kon_tnchca = 2.37
  koff_tnchmg = 0.00333
  kon_tnchmg = 0.003
  Bmax_CaM = 0.024
  koff_cam = 0.238
  kon_cam = 34
  Bmax_myosin = 0.14
  koff_myoca = 0.00046
  kon_myoca = 13.8
  koff_myomg = 5.7e-05
  kon_myomg = 0.0157
  Bmax_SR = 19 * 0.0009
  koff_sr = 0.06
  kon_sr = 100
  Bmax_SLlowsl = 0.0374 * Vmyo / Vsl
  Bmax_SLlowj = 0.0046 * Vmyo / Vjunc * 0.1
  koff_sll = 1.3
  kon_sll = 100
  Bmax_SLhighsl = 0.0134 * Vmyo / Vsl
  Bmax_SLhighj = 0.00165 * Vmyo / Vjunc * 0.1
  koff_slh = 0.03
  kon_slh = 100
  Bmax_Csqn = 0.14 * Vmyo / Vsr
  koff_csqn = 65
  kon_csqn = 100
Component I_Na
  values: m = 0.00381858, h = 0.625087, j = 0.623325, shift_INa_inact = 0 mV, perc_reduced_inact_for_IpNa = 0
  mss = 1 / (1 + exp((-(56.86 + V_m)) / 9.03))^2
  taum = 0.1292 * exp(-((V_m + 45.79) / 15.54)^2) + 0.06487 * exp(-((V_m - 4.823) / 51.12)^2)
  ah = {0 if V_m >= -40; otherwise 0.057 * exp((-(V_m + 80 - shift_INa_inact)) / 6.8)}
  bh = {0.77 / (0.13 * (1 + exp((-(V_m + 10.66 - shift_INa_inact)) / 11.1))) if V_m >= -40; otherwise 2.7 * exp(0.079 * (V_m - shift_INa_inact)) + 310000 * exp(0.3485 * (V_m - shift_INa_inact))}
  tauh = 1 / (ah + bh)
  hss = 1 * (1 - perc_reduced_inact_for_IpNa / 100) / (1 + exp((V_m + 71.55 - shift_INa_inact) / 7.43))^2 + perc_reduced_inact_for_IpNa / 100
  aj = {0 if V_m >= -40; otherwise ((-25428) * exp(0.2444 * (V_m - shift_INa_inact)) - 6.948e-06 * exp((-0.04391) * (V_m - shift_INa_inact))) * (V_m + 37.78) / (1 + exp(0.311 * (V_m + 79.23 - shift_INa_inact)))}
  bj = {0.6 * exp(0.057 * (V_m - shift_INa_inact)) / (1 + exp((-0.1) * (V_m + 32 - shift_INa_inact))) if V_m >= -40; otherwise 0.02424 * exp((-0.01052) * (V_m - shift_INa_inact)) / (1 + exp((-0.1378) * (V_m + 40.14 - shift_INa_inact)))}
  tauj = 1 / (aj + bj)
  jss = 1 * (1 - perc_reduced_inact_for_IpNa / 100) / (1 + exp((V_m + 71.55 - shift_INa_inact) / 7.43))^2 + perc_reduced_inact_for_IpNa / 100
  d(m)/dtime = (mss - m) / taum
  d(h)/dtime = (hss - h) / tauh
  d(j)/dtime = (jss - j) / tauj
  I_Na_junc = Fjunc * GNa * m^3 * h * j * (V_m - ena_junc)
  I_Na_sl = Fsl * GNa * m^3 * h * j * (V_m - ena_sl)
  I_Na = I_Na_junc + I_Na_sl
Component I_NaBK
  I_nabk_junc = Fjunc * GNaB * (V_m - ena_junc)
  I_nabk_sl = Fsl * GNaB * (V_m - ena_sl)
  I_nabk = I_nabk_junc + I_nabk_sl
Component I_NaK
  sigma = (exp(Nao / 67.3) - 1) / 7
  fnak = 1 / (1 + 0.1245 * exp((-0.1) * V_m * FoRT) + 0.0365 * sigma * exp((-V_m) * FoRT))
  I_nak_junc = Fjunc * IbarNaK * fnak * Ko / (1 + (KmNaip / Na_j)^4) / (Ko + KmKo)
  I_nak_sl = Fsl * IbarNaK * fnak * Ko / (1 + (KmNaip / Na_sl)^4) / (Ko + KmKo)
  I_nak = I_nak_junc + I_nak_sl
Component I_Kr
  values: gkr_max = 0.035 mS per uF, x_kr = 0.0217336
  gkr = gkr_max * sqrt(Ko / 5.4)
  xrss = 1 / (1 + exp((-(V_m + 10)) / 5))
  tauxr = 550 / (1 + exp((-22 - V_m) / 9)) * 6 / (1 + exp((V_m - (-11)) / 9)) + 230 / (1 + exp((V_m - (-40)) / 20))
  d(x_kr)/dtime = (xrss - x_kr) / tauxr
  rkr = 1 / (1 + exp((V_m + 74) / 24))
  I_kr = gkr * x_kr * rkr * (V_m - ek)
Component I_Kp
  kp_kp = 1 / (1 + exp(7.488 - V_m / 5.98))
  I_kp_junc = Fjunc * gkp * kp_kp * (V_m - ek)
  I_kp_sl = Fsl * gkp * kp_kp * (V_m - ek)
  I_kp = I_kp_junc + I_kp_sl
Component I_Ks
  values: x_ks = 0.00428982
  eks = 1 / FoRT * ln((Ko + pNaK * Nao) / (K_i + pNaK * Na_i))
  gks_junc = 0.0035
  gks_sl = 0.0035
  xsss = 1 / (1 + exp((-(V_m + 3.8)) / 14.25))
  tauxs = 990.1 / (1 + exp((-(V_m + 2.436)) / 14.12))
  d(x_ks)/dtime = (xsss - x_ks) / tauxs
  I_ks_junc = Fjunc * gks_junc * x_ks^2 * (V_m - eks)
  I_ks_sl = Fsl * gks_sl * x_ks^2 * (V_m - eks)
  I_ks = I_ks_junc + I_ks_sl
Component I_to
  values: x_to_s = 0.000441539, y_to_s = 0.784875, x_to_f = 0.000441531, y_to_f = 0.999996
  GtoSlow = {1 * 0.13 * 0.12 if epi = 1; otherwise 0.13 * 0.3 * 0.964}
  GtoFast = {1 * 0.13 * 0.88 if epi = 1; otherwise 0.13 * 0.3 * 0.036}
  xtoss = 1 / (1 + exp((-(V_m - 19)) / 13))
  ytoss = 1 / (1 + exp((V_m + 19.5) / 5))
  tauxtos = 9 / (1 + exp((V_m + 3) / 15)) + 0.5
  tauytos = 800 / (1 + exp((V_m + 60) / 10)) + 30
  d(x_to_s)/dtime = (xtoss - x_to_s) / tauxtos
  d(y_to_s)/dtime = (ytoss - y_to_s) / tauytos
  I_tos = GtoSlow * x_to_s * y_to_s * (V_m - ek)
  tauxtof = 8.5 * exp(-((V_m + 45) / 50)^2) + 0.5
  tauytof = 85 * exp((-(V_m + 40)^2) / 220) + 7
  d(x_to_f)/dtime = (xtoss - x_to_f) / tauxtof
  d(y_to_f)/dtime = (ytoss - y_to_f) / tauytof
  I_tof = GtoFast * x_to_f * y_to_f * (V_m - ek)
  I_to = I_tos + I_tof
Component I_Ki
  values: g_ki = 0.35 mS per uF
  aki = 1.02 / (1 + exp(0.2385 * (V_m - ek - 59.215)))
  bki = (0.49124 * exp(0.08032 * (V_m + 5.476 - ek)) + exp(0.06175 * (V_m - ek - 594.31))) / (1 + exp((-0.5143) * (V_m - ek + 4.753)))
  kiss = aki / (aki + bki)
  I_ki = 1 * g_ki * sqrt(Ko / 5.4) * kiss * (V_m - ek)
Component I_ClCa
  I_ClCa_junc = Fjunc * GClCa / (1 + KdClCa / Ca_j) * (V_m - ecl)
  I_ClCa_sl = Fsl * GClCa / (1 + KdClCa / Ca_sl) * (V_m - ecl)
  I_ClCa = I_ClCa_junc + I_ClCa_sl
  I_Clbk = GClB * (V_m - ecl)
Component I_Ca
  values: d = 2.93982e-06, f = 0.995117, f_Ca_Bj = 0.0246142, f_Ca_Bsl = 0.0152417
  fss = 1 / (1 + exp((V_m + 35) / 9)) + 0.6 / (1 + exp((50 - V_m) / 20))
  dss = 1 / (1 + exp((-(V_m + 5)) / 6))
  taud = 1 * dss * (1 - exp((-(V_m + 5)) / 6)) / (0.035 * (V_m + 5))
  tauf = 1 / (0.0197 * exp(-(0.0337 * (V_m + 14.5))^2) + 0.02)
  d(d)/dtime = (dss - d) / taud
  d(f)/dtime = (fss - f) / tauf
  d(f_Ca_Bj)/dtime = 1.7 * Ca_j / 1 * (1 - f_Ca_Bj) - 0.0119 * f_Ca_Bj
  d(f_Ca_Bsl)/dtime = 1.7 * Ca_sl / 1 * (1 - f_Ca_Bsl) - 0.0119 * f_Ca_Bsl
  fcaCaMSL = 0
  fcaCaj = 0
  ibarca_j = pCa * 4 * V_m * Frdy * FoRT * (0.341 * Ca_j * exp(2 * V_m * FoRT) - 0.341 * Cao) / (exp(2 * V_m * FoRT) - 1)
  ibarca_sl = pCa * 4 * V_m * Frdy * FoRT * (0.341 * Ca_sl * exp(2 * V_m * FoRT) - 0.341 * Cao) / (exp(2 * V_m * FoRT) - 1)
  ibark = pK * V_m * Frdy * FoRT * (0.75 * K_i * exp(V_m * FoRT) - 0.75 * Ko) / (exp(V_m * FoRT) - 1)
  ibarna_j = pNa * V_m * Frdy * FoRT * (0.75 * Na_j * exp(V_m * FoRT) - 0.75 * Nao) / (exp(V_m * FoRT) - 1)
  ibarna_sl = pNa * V_m * Frdy * FoRT * (0.75 * Na_sl * exp(V_m * FoRT) - 0.75 * Nao) / (exp(V_m * FoRT) - 1)
  I_Ca_junc = Fjunc_CaL * ibarca_j * d * f * (1 - f_Ca_Bj + fcaCaj) * Q10CaL^Qpow * 0.45 * 1
  I_Ca_sl = Fsl_CaL * ibarca_sl * d * f * (1 - f_Ca_Bsl + fcaCaMSL) * Q10CaL^Qpow * 0.45 * 1
  I_Ca = I_Ca_junc + I_Ca_sl
  I_CaK = ibark * d * f * (Fjunc_CaL * (fcaCaj + 1 - f_Ca_Bj) + Fsl_CaL * (fcaCaMSL + 1 - f_Ca_Bsl)) * Q10CaL^Qpow * 0.45 * 1
  I_CaNa_junc = Fjunc_CaL * ibarna_j * d * f * (1 - f_Ca_Bj + fcaCaj) * Q10CaL^Qpow * 0.45 * 1
  I_CaNa_sl = Fsl_CaL * ibarna_sl * d * f * (1 - f_Ca_Bsl + fcaCaMSL) * Q10CaL^Qpow * 0.45 * 1
  I_CaNa = I_CaNa_junc + I_CaNa_sl
  I_Catot = I_Ca + I_CaK + I_CaNa
Component I_NCX
  Ka_junc = 1 / (1 + (Kdact / Ca_j)^2)
  Ka_sl = 1 / (1 + (Kdact / Ca_sl)^2)
  s1_junc = exp(nu * V_m * FoRT) * Na_j^3 * Cao
  s1_sl = exp(nu * V_m * FoRT) * Na_sl^3 * Cao
  s2_junc = exp((nu - 1) * V_m * FoRT) * Nao^3 * Ca_j
  s3_junc = KmCai * Nao^3 * (1 + (Na_j / KmNai)^3) + KmNao^3 * Ca_j * (1 + Ca_j / KmCai) + KmCao * Na_j^3 + Na_j^3 * Cao + Nao^3 * Ca_j
  s2_sl = exp((nu - 1) * V_m * FoRT) * Nao^3 * Ca_sl
  s3_sl = KmCai * Nao^3 * (1 + (Na_sl / KmNai)^3) + KmNao^3 * Ca_sl * (1 + Ca_sl / KmCai) + KmCao * Na_sl^3 + Na_sl^3 * Cao + Nao^3 * Ca_sl
  I_ncx_junc = Fjunc * IbarNCX * Q10NCX^Qpow * Ka_junc * (s1_junc - s2_junc) / s3_junc / (1 + ksat * exp((nu - 1) * V_m * FoRT))
  I_ncx_sl = Fsl * IbarNCX * Q10NCX^Qpow * Ka_sl * (s1_sl - s2_sl) / s3_sl / (1 + ksat * exp((nu - 1) * V_m * FoRT))
  I_ncx = I_ncx_junc + I_ncx_sl
Component I_PCa
  I_pca_junc = Fjunc * Q10SLCaP^Qpow * IbarSLCaP * Ca_j^1.6 / (KmPCa^1.6 + Ca_j^1.6)
  I_pca_sl = Fsl * Q10SLCaP^Qpow * IbarSLCaP * Ca_sl^1.6 / (KmPCa^1.6 + Ca_sl^1.6)
  I_pca = I_pca_junc + I_pca_sl
Component I_CaBK
  I_cabk_junc = Fjunc * GCaB * (V_m - eca_junc)
  I_cabk_sl = Fsl * GCaB * (V_m - eca_sl)
  I_cabk = I_cabk_junc + I_cabk_sl
Component SR_Fluxes
  values: Ry_Rr = 0.891022 mM, Ry_Ro = 7.37485e-07 mM, Ry_Ri = 9.01984e-08 mM
  MaxSR = 15
  MinSR = 1
  kCaSR = MaxSR - (MaxSR - MinSR) / (1 + (ec50SR / Ca_sr)^2.5)
  koSRCa = koCa / kCaSR
  kiSRCa = kiCa * kCaSR
  RI = 1 - Ry_Rr - Ry_Ro - Ry_Ri
  d(Ry_Rr)/dtime = kim * RI - kiSRCa * Ca_j * Ry_Rr - (koSRCa * Ca_j^2 * Ry_Rr - kom * Ry_Ro)
  d(Ry_Ro)/dtime = koSRCa * Ca_j^2 * Ry_Rr - kom * Ry_Ro - (kiSRCa * Ca_j * Ry_Ro - kim * Ry_Ri)
  d(Ry_Ri)/dtime = kiSRCa * Ca_j * Ry_Ro - kim * Ry_Ri - (kom * Ry_Ri - koSRCa * Ca_j^2 * RI)
  J_SRCarel = ks * Ry_Ro / 1 * (Ca_sr - Ca_j)
  J_serca = Q10SRCaP^Qpow * Vmax_SRCaP * ((Ca_i / Kmf)^hillSRCaP - (Ca_sr / Kmr)^hillSRCaP) / (1 + (Ca_i / Kmf)^hillSRCaP + (Ca_sr / Kmr)^hillSRCaP)
  J_SRleak = 5.348e-06 * (Ca_sr - Ca_j)
Component Na_Buffers
  values: Na_Bj = 3.43545 mM, Na_Bsl = 0.749601 mM
  d(Na_Bj)/dtime = dNa_Bj_dt
  dNa_Bj_dt = kon_na * Na_j * (Bmax_Naj - Na_Bj) - koff_na * Na_Bj
  d(Na_Bsl)/dtime = dNa_Bsl_dt
  dNa_Bsl_dt = kon_na * Na_sl * (Bmax_Nasl - Na_Bsl) - koff_na * Na_Bsl
Component Cytosolic_Ca_Buffers
  values: Tn_CL = 0.00893708 mM, Tn_CHc = 0.117446 mM, Tn_CHm = 0.0105997 mM, CaM = 0.000295654 mM, Myo_c = 0.00192645 mM, Myo_m = 0.137557 mM, SRB = 0.00217415 mM
  d(Tn_CL)/dtime = kon_tncl * Ca_i * (Bmax_TnClow - Tn_CL) - koff_tncl * Tn_CL
  d(Tn_CHc)/dtime = kon_tnchca * Ca_i * (Bmax_TnChigh - Tn_CHc - Tn_CHm) - koff_tnchca * Tn_CHc
  d(Tn_CHm)/dtime = kon_tnchmg * Mgi * (Bmax_TnChigh - Tn_CHc - Tn_CHm) - koff_tnchmg * Tn_CHm
  d(CaM)/dtime = kon_cam * Ca_i * (Bmax_CaM - CaM) - koff_cam * CaM
  d(Myo_c)/dtime = kon_myoca * Ca_i * (Bmax_myosin - Myo_c - Myo_m) - koff_myoca * Myo_c
  d(Myo_m)/dtime = kon_myomg * Mgi * (Bmax_myosin - Myo_c - Myo_m) - koff_myomg * Myo_m
  d(SRB)/dtime = kon_sr * Ca_i * (Bmax_SR - SRB) - koff_sr * SRB
  J_CaB_cytosol = kon_tncl * Ca_i * (Bmax_TnClow - Tn_CL) - koff_tncl * Tn_CL + kon_tnchca * Ca_i * (Bmax_TnChigh - Tn_CHc - Tn_CHm) - koff_tnchca * Tn_CHc + kon_tnchmg * Mgi * (Bmax_TnChigh - Tn_CHc - Tn_CHm) - koff_tnchmg * Tn_CHm + kon_cam * Ca_i * (Bmax_CaM - CaM) - koff_cam * CaM + kon_myoca * Ca_i * (Bmax_myosin - Myo_c - Myo_m) - koff_myoca * Myo_c + kon_myomg * Mgi * (Bmax_myosin - Myo_c - Myo_m) - koff_myomg * Myo_m + kon_sr * Ca_i * (Bmax_SR - SRB) - koff_sr * SRB
Component Junctional_and_SL_Ca_Buffers
  values: SLL_j = 0.00738584 mM, SLL_sl = 0.00988179 mM, SLH_j = 0.0734662 mM, SLH_sl = 0.1144 mM
  d(SLL_j)/dtime = kon_sll * Ca_j * (Bmax_SLlowj - SLL_j) - koff_sll * SLL_j
  d(SLL_sl)/dtime = kon_sll * Ca_sl * (Bmax_SLlowsl - SLL_sl) - koff_sll * SLL_sl
  d(SLH_j)/dtime = kon_slh * Ca_j * (Bmax_SLhighj - SLH_j) - koff_slh * SLH_j
  d(SLH_sl)/dtime = kon_slh * Ca_sl * (Bmax_SLhighsl - SLH_sl) - koff_slh * SLH_sl
  J_CaB_junction = kon_sll * Ca_j * (Bmax_SLlowj - SLL_j) - koff_sll * SLL_j + kon_slh * Ca_j * (Bmax_SLhighj - SLH_j) - koff_slh * SLH_j
  J_CaB_sl = kon_sll * Ca_sl * (Bmax_SLlowsl - SLL_sl) - koff_sll * SLL_sl + kon_slh * Ca_sl * (Bmax_SLhighsl - SLH_sl) - koff_slh * SLH_sl
Component SR_Ca_Concentrations
  values: Csqn_b = 1.19772 mM, Ca_sr = 0.555181 mM
  d(Csqn_b)/dtime = kon_csqn * Ca_sr * (Bmax_Csqn - Csqn_b) - koff_csqn * Csqn_b
  d(Ca_sr)/dtime = J_serca - (J_SRleak * Vmyo / Vsr + J_SRCarel) - (kon_csqn * Ca_sr * (Bmax_Csqn - Csqn_b) - koff_csqn * Csqn_b)
Component Na_Concentrations
  values: Na_j = 8.32157 mM, Na_sl = 8.32095 mM, Na_i = 8.32115 mM, conc_clamp = 1
  I_Na_tot_junc = I_Na_junc + I_nabk_junc + 3 * I_ncx_junc + 3 * I_nak_junc + I_CaNa_junc
  I_Na_tot_sl = I_Na_sl + I_nabk_sl + 3 * I_ncx_sl + 3 * I_nak_sl + I_CaNa_sl
  I_Na_tot_sl2 = 3 * I_ncx_sl + 3 * I_nak_sl + I_CaNa_sl
  I_Na_tot_junc2 = 3 * I_ncx_junc + 3 * I_nak_junc + I_CaNa_junc
  d(Na_j)/dtime = conc_clamp * ((-I_Na_tot_junc) * Cmem / (Vjunc * Frdy) + J_na_juncsl / Vjunc * (Na_sl - Na_j) - dNa_Bj_dt)
  d(Na_sl)/dtime = conc_clamp * ((-I_Na_tot_sl) * Cmem / (Vsl * Frdy) + J_na_juncsl / Vsl * (Na_j - Na_sl) + J_na_slmyo / Vsl * (Na_i - Na_sl) - dNa_Bsl_dt)
  d(Na_i)/dtime = conc_clamp * J_na_slmyo / Vmyo * (Na_sl - Na_i)
Component K_Concentration
  values: K_i = 120 mM
  I_K_tot = I_to + I_kr + I_ks + I_ki - 2 * I_nak + I_CaK + I_kp
  d(K_i)/dtime = 0
Component Ca_Concentrations
  values: Ca_j = 0.000175415 mM, Ca_sl = 0.000106545 mM, Ca_i = 8.72746e-05 mM
  I_Ca_tot_junc = I_Ca_junc + I_cabk_junc + I_pca_junc - 2 * I_ncx_junc
  I_Ca_tot_sl = I_Ca_sl + I_cabk_sl + I_pca_sl - 2 * I_ncx_sl
  d(Ca_j)/dtime = (-I_Ca_tot_junc) * Cmem / (Vjunc * 2 * Frdy) + J_ca_juncsl / Vjunc * (Ca_sl - Ca_j) - J_CaB_junction + J_SRCarel * Vsr / Vjunc + J_SRleak * Vmyo / Vjunc
  d(Ca_sl)/dtime = (-I_Ca_tot_sl) * Cmem / (Vsl * 2 * Frdy) + J_ca_juncsl / Vsl * (Ca_j - Ca_sl) + J_ca_slmyo / Vsl * (Ca_i - Ca_sl) - J_CaB_sl
  d(Ca_i)/dtime = (-J_serca) * Vsr / Vmyo - J_CaB_cytosol + J_ca_slmyo / Vmyo * (Ca_sl - Ca_i)
Component membrane_potential
  values: V_m = -81.423 mV, stim_start = 100 msec, stim_period = 1000 msec, stim_duration = 5 msec, stim_amplitude = 9.5 uA per uF
  i_Stim = {-stim_amplitude if time - floor(time / stim_period) * stim_period >= stim_start and time - floor(time / stim_period) * stim_period <= stim_start + stim_duration; otherwise 0}
  I_Na_tot = I_Na_tot_junc + I_Na_tot_sl
  I_Cl_tot = I_ClCa + I_Clbk
  I_Ca_tot = I_Ca_tot_junc + I_Ca_tot_sl
  I_tot = I_Na_tot + I_Cl_tot + I_Ca_tot + I_K_tot
  d(V_m)/dtime = -(I_tot + i_Stim)